Organism: Mus musculus

Ligands in cell-cell communication lists:
Jam2 (Junctional adhesion molecule B): listed by Baccin 2020, CellChatDB v2, ConnectomeDB2025, NicheNet v1; JAM signalling; cell-cell contact; membrane ligand; curators' verdict: correct; PMID 11590146, 12070135, 16093349, 24357068
[this receptor] (Junctional adhesion molecule C): listed by Baccin 2020, CellChatDB v2, ConnectomeDB2025, NicheNet v1; JAM signalling; cell-cell contact; KEGG: mmu04514; inferred from the human pair; membrane ligand; curators' verdict: correct; PMID 16118203
F11r (Junctional adhesion molecule A): listed by NicheNet v1
Itga4 (Integrin alpha-4): listed by NicheNet v1; predicted
Itgam (Integrin alpha-M): listed by NicheNet v1; predicted
Itgb1 (Integrin beta-1): listed by NicheNet v1; predicted
Itgb2 (Integrin beta-2): listed by NicheNet v1; predicted

Receptor: Jam3
Protein name: Junctional adhesion molecule C